Pathway figure: Clinical practice recommendations for growth hormone treatment in children with chronic kidney disease
Paper: Clinical practice recommendations for growth hormone treatment in children with chronic kidney disease. Jens Drube, et al. Nat Rev Nephrol. 2019;15(9):577-589. PMC7136166, F1
Automatic matches of the figure's words to Homo sapiens gene names (unchecked): IGH, PTH, IGF1

Caption: The aetiology of growth failure in chronic kidney disease (CKD) is multifactorial and includes intrauterine growth restriction (IUGR), genetic factors such as parental height and primary renal disease, prematurity and malnutrition, which especially limits growth in children with congenital CKD. CKD–mineral and bone disorder (CKD-MBD), metabolic acidosis, anaemia, loss of electrolytes and water and disturbances of the somatotropic and gonadotropic hormone axes also contribute to growth failure. CKD is a state of growth hormone (GH) insensitivity that is characterized by deficiency of functional insulin-like growth factor 1 (IGF1) due to reduced GH receptor expression in target organs such as the liver and disturbed GH receptor signalling via the Janus kinase 2 (JAK2)–signal transducer and activator of transcription 5 (STAT5) pathway due to inflammation-induced suppressor of cytokine signalling (SOCS) expression and increased IGF binding capacity due to excess of IGF binding proteins (IGFBPs). Finally, reduced release of hypothalamic gonadotropin-releasing hormone (GnRH), due to uraemia-related inhibitory factors such as angiotensin II (ANGII) and steroid treatment, might result in decreased circulating levels of bioactive luteinizing hormone (LH), hypogonadism and reduced pubertal growth spurt. The GH insensitivity in CKD can be overcome by the administration of supraphysiological doses of recombinant human GH, which stimulates IGF1 synthesis, normalizes somatomedin bioactivity, promotes longitudinal growth and likely improves adult height. FSH, follicle-stimulating hormone; PTH, parathyroid hormone.
